Regulon: ArgR regulon
Organism: Chlorobium ferrooxidans DSM 13031
Source: RegPrecise 3
Regulator type: Transcription factor
Regulation mode: repressor (activator)
Size: 6 genes in 1 operons
Method: comparative genomics reconstruction; positions are relative to the first gene's start codon
Biological process: Arginine biosynthesis
Effector: Arginine
Regulator family: ArgR
Regulator locus tag: CferDRAFT_1488
Regulog: ArgR - Chlorobiales

Regulated operons:
Operon argC-argJ-argB-argF-argR-argG
  Sites: AAAAAATATTTTCA at -119 (score 3.7); TGGATATTTATTCA at -63 (score 5.2)
  argC (CferDRAFT_1492): N-acetyl-gamma-glutamyl-phosphate reductase (EC 1.2.1.38)
  argJ (CferDRAFT_1491): Glutamate N-acetyltransferase (EC 2.3.1.35) / N-acetylglutamate synthase (EC 2.3.1.1)
  argB (CferDRAFT_1490): Acetylglutamate kinase (EC 2.7.2.8)
  argF (CferDRAFT_1489): Ornithine carbamoyltransferase (EC 2.1.3.3)
  argR (CferDRAFT_1488): Arginine metabolism transcriptional regulator ArgR, ArgR family
  argG (CferDRAFT_1487): Argininosuccinate synthase (EC 6.3.4.5)
